DSE2 (SGD:S000001186)
Organism: Saccharomyces cerevisiae S288C
Type: Gene Ontology causal activity model

Annotated activities:
- DSE2 has glucosidase activity [PMID 11747810]
- DSE2 acts in septum digestion after cytokinesis [PMID 11309124]
- DSE2 acts in pseudohyphal growth [PMID 11309124]
Other statements:
- DSE2 (located in extracellular region) [PMID 11935221]
- DSE2 (located in fungal-type cell wall) [PMID 11309124]
- DSE2 (located in fungal-type vacuole) [PMID 26928762]